Antxr1
Organism: Mus musculus
Protein name: Anthrax toxin receptor 1

Ligands in cell-cell communication lists:
Gdf11 (Growth/differentiation factor 11): listed by LIANA mouse consensus, NicheNet v1; predicted
Wnt5a (Protein Wnt-5a): listed by LIANA mouse consensus, NicheNet v1; predicted